Compound: XDP
KEGG compound C01337
Also called: Xanthosine 5'-pyrophosphate; Xanthosine 5'-diphosphate

Properties:
* Formula: C10H14N4O12P2
* Exact mass: 444.0083
* Mol weight: 444.19

Reactions:
* XTP + H2O <=> XDP + Orthophosphate (R12589, EC 3.6.1.73)

Pathways:
* Nucleotide metabolism (map01232)

Cross-references:
* PubChem: 4545
* PDB-CCD: CZC[PDBj]
* NIKKAJI: J864.156K
